A glycan

Properties:
* Mass: 748.7
* Composition: (Gal)2 (GalNAc)1 (GlcNAc)1

Name of this glycan: Sda antigen - related compound
KEGG glycan G07488
Also called: (Gal)2 (GalNAc)1 (GlcNAc)1

Cross-references:
* CCSD
* GlyTouCan: G77788QV
* JCGGDB: JCGG-STR013242
